morelloflavone
organism not stated, Comparative Toxicogenomics Database, MeSH C105620

Morelloflavone results in decreased activity of protein:
- HMGCR (PMID 24995575)
